MNXR161490: Phospholipid: diacylglycerol acyltransferase (16:1(9Z)/16:0/18:2(9Z,12Z))

Reaction: 1,2-Diacyl-sn-glycerol(16:1(9Z)/16:0) + Phosphatidylcholine(20:5(5Z,8Z,11Z,14Z,17Z)/18:2(9Z,12Z)) = 1-20:5(5Z,8Z,11Z,14Z,17Z)-2-lysophosphatidylcholine + Triacylglycerol (16:1(9Z)/16:0/18:2(9Z,12Z))
Not balanced or not checked.
Compounds:
- 1,2-Diacyl-sn-glycerol(16:1(9Z)/16:0) (MNXM1091520; biggM:12dgr1619Z160)
- Phosphatidylcholine(20:5(5Z,8Z,11Z,14Z,17Z)/18:2(9Z,12Z)) (MNXM1093799; biggM:pc205n3182n6)
- 1-20:5(5Z,8Z,11Z,14Z,17Z)-2-lysophosphatidylcholine (MNXM1091654; biggM:1agpc205)
- Triacylglycerol (16:1(9Z)/16:0/18:2(9Z,12Z)) (MNXM1094192; biggM:tag1619Z160182n6)

The same reaction in each source database:
- BiGG PLDAGAT_HDE_PALM_LNA_PC_7_c (Phospholipid: diacylglycerol acyltransferase (16:1(9Z)/16:0/18:2(9Z,12Z))): 1-20:5(5Z,8Z,11Z,14Z,17Z)-2-lysophosphatidylcholine + Triacylglycerol (16:1(9Z)/16:0/18:2(9Z,12Z)) = 1,2-Diacyl-sn-glycerol(16:1(9Z)/16:0) + Phosphatidylcholine(20:5(5Z,8Z,11Z,14Z,17Z)/18:2(9Z,12Z))
